Emerging roles of circular RNAs in gastric cancer metastasis and drug resistance
Emerging roles of circular RNAs in gastric cancer metastasis and drug resistance. Xiaolin Wang, et al. J Exp Clin Cancer Res. 2022;41:218. PMC9277821, F2

Molecular mechanisms of circRNAs related to GC metastasis. A. Roles of circRNAs in signaling pathways associated with EMT. I. The circRNA circTHBS1 increases the INHBA level via adsorbing miR-204-5p in a sponge form, and stabilizes the INHBA mRNA via sequestering HuR protein, leading to the activation of the TGF-β pathway. II. CircAXIN1-encoded a novel protein, AXIN1-295aa interacts with APC to activate the canonical Wnt/β-catenin signaling pathway. III. The circRNA circAKT3 activates the PI3K/AKT signaling by serving as a ceRNA against miR-198 to upregulate PIK3R1. IV. CircTNPO3 competitively binds to IGF2BP3, leading to the destabilization of the MYC mRNA, consequently repressing the expressions of MYC and its target SNAIL. V. The circFNDC3B level is significantly increased in GC and circFNDC3B interacts with IGF2BP3 protein and CD44 mRNA to form a ternary complex, resulting in the upregulation of CD44, which facilitates EMT in GC. VI. The circRNA circ_100876 interacts with miR-665 to relieve the repressive effect on its target YAP1, which is involved in the transcriptional activation of EMT-related genes. B. Roles of circRNAs engaged in angiogenesis. I. CircRanGAP1 is validated to stimulate angiogenesis via modulating the miR-877-3/VEGFA axis. II. CircURI1, a highly expressed circRNA in GC, sequesters the splicing factor, hnRNPM protein in a sequence-dependent manner to modulate alternative splicing of a subset of migration-related genes, such as VEGFA, consequently inhibiting GC metastasis. III. Ebv-circLMP2A promotes angiogenesis through forming a positive feedback loop with HIF1α to improve the VEGFA expression. Under hypoxia, HIF1α up-regulates ebv-circLMP2A, and ebv-circLMP2A interacts with KHSRP to destabilize the VHL mRNA, resulting in VHL down-regulation and HIF1α accumulation. C. Exosomal circRNA in GC. The circRNA circSHKBP1 promotes GC progression via the miR-582-3p/HuR/VEGF axis, and sequestering HSP90 to suppress STUB1-mediated HSP90 ubiquitination. Additionally, increased exosomal circSHKBP1 could facilitate co-cultured cell growth. D. Other pivotal pathways or targets involved in GC metastasis. I. The circRNA circMRPS35 inhibits GC tumorigenesis through the recruitment of histone acetyltransferase KAT7 to the promoters of FOXO1/3a genes, activating the FOXO1/3a transcription, consequently triggering the FOXO1/3a pathway. II. The circRNA circMAPK1 exerted an anti-tumor effect on GC invasion via generating a 109aa protein forming as a molecular sponge for MEK1, thus inhibiting the phosphorylation of MAPK1 and eventually leading to the inactivation of the MAPK pathway. III. The ciRNA circAGO2 interacts with HuR protein to promote its activation and enrichment on the 3’ UTR of HuR targets, resulting in repressing the AGO2/miRNA-mediated gene silencing involved in cancer progression. IV. The circRNA circHuR sequesters CNBP from the HuR’s promoter, leading to the repressions of HuR and GC progression

Automatic matches of the figure's words to Homo sapiens gene names (unchecked): KAT7, MYC, INHBA, IGF2BP3, CD44, APC, YAP1, PIK3R1, MAP4K1, NOTCH4, CTNNB1, FOXO1, HNRNPM, CNBP, VEGFA, KHSRP, MIR582, VHL, STUB1, MAPK1, GC
Automatic matches of the figure's words to Mus musculus gene names (unchecked): Kat7, Myc, Inhba, Igf2bp3, Cd44, Apc, Yap1, Pik3r1, 106821731, Map4k1, Notch4, Ctnnb1, Foxo1, Hnrnpm, Cnbp, Vegfa, Khsrp, Vhl, Stub1, Mapk1, Gc
